4-hydroxybenzoate biosynthesis III (plants)

7 reactions in ModelSEED biochemistry, ordered through shared intermediates.

1. 4-Coumarate:CoA ligase (AMP-forming) (rxn01182): ATP + CoA + 4-Coumarate <=> PPi + AMP + 4-Coumaroyl-CoA. EC 6.2.1.12; dG'0 -2.8 +/- 0.4 kcal/mol (eQuilibrator)
2. RXN-11244.c (rxn21571): 3-(4-hydroxyphenyl)-3-hydroxy-propanoyl-CoA <=> H2O + 4-Coumaroyl-CoA. EC 4.2.1.17; dG'0 0.6 +/- 0.4 kcal/mol (eQuilibrator)
3. RXN-11245.c (rxn21572): NAD + 3-(4-hydroxyphenyl)-3-hydroxy-propanoyl-CoA <=> NADH + H+ + 3-(4-hydroxyphenyl)-3-keto-propanoyl-CoA. EC 1.1.1.35; dG'0 5.5 +/- 0.3 kcal/mol (eQuilibrator)
4. RXN-11246.c (rxn21573): CoA + 3-(4-hydroxyphenyl)-3-keto-propanoyl-CoA <=> Acetyl-CoA + 4-Hydroxybenzoyl-CoA. EC 2.3.1.16; dG'0 -5.5 +/- 0.5 kcal/mol (eQuilibrator)
5. 4-Hydroxybenzoyl-CoA hydrolase (rxn00965): H2O + 4-Hydroxybenzoyl-CoA => CoA + H+ + 4-Hydroxybenzoate. EC 3.1.2.23; dG'0 -8.0 +/- 0.4 kcal/mol (eQuilibrator)
6. unnamed reaction (rxn46462): NAD + 3-(4-hydroxyphenyl)-3-hydroxy-propanoyl-CoA <=> NADH + H+ + 4-hydroxybenzoyl-acetyl-CoA. dG'0 5.5 +/- 0.3 kcal/mol (eQuilibrator)
7. RXN-9835.c (rxn25874): CoA + 4-hydroxybenzoyl-acetyl-CoA <=> Acetyl-CoA + 4-Hydroxybenzoyl-CoA. dG'0 -5.5 +/- 0.5 kcal/mol (eQuilibrator)

Classes: 4-Hydroxybenzoate Biosynthesis; Aromatic Compound Biosynthesis